Organism: Chlamydia caviae (strain ATCC VR-813 / DSM 19441 / 03DC25 / GPIC) (Chlamydophila caviae)

Sub-pathway: glycine from L-serine
Step 1 of 1: Serine hydroxymethyltransferase, gene glyA (CCA_00224), UniProt Q824C8, EC 2.1.2.1
  (6R)-5,10-methylene-5,6,7,8-tetrahydrofolate + glycine + H2O = (6S)-5,6,7,8-tetrahydrofolate + L-serine [RHEA:15481]
  Cofactors: pyridoxal 5'-phosphate
  Location: Cytoplasm
  Evidence for the pathway: by sequence model

Pathway: glycine biosynthesis (amino-acid biosynthesis) in Chlamydia caviae (strain ATCC VR-813 / DSM 19441 / 03DC25 / GPIC) (Chlamydophila caviae).
